Alteration in lipid metabolism in tumor and potential effects on NKT independent and dependent immune function
Altered Lipid Tumor Environment and Its Potential Effects on NKT Cell Function in Tumor Immunity. Shweta Tiwary, et al. Front Immunol. 2019;10:2187. PMC6759687, F1

Alteration in lipid metabolism in tumor and potential effects on NKT independent and dependent immune function. Upregulation of de novo pathway and loss of tumor suppressive lipids such as DHA leads to differential accumulation of lipids in tumors, which favors tumor growth and provides energy sources and building blocks for bio-membranes. Alteration in lipid pool can affect immune response in an NKT independent or NKT dependent manner as outlined in the figure. It can lead to impaired macrophage function during inflammation and defective antigen presentation. Additionally, altered lipids can also serve directly as antigens for NKT cells and modulate their role in anti-tumor immunity. Homing of NKT cells can also be affected by altered lipids. Therefore, identifying the lipids as well as the pathways that lead to their upregulation and blocking it, can have potential therapeutic benefit in cancer.
